Data on one enzyme class from the literature (BRENDA) (part 7 of 10)
Reaction: (S)-malate + NADP+ = pyruvate + CO2 + NADPH
Natural substrates and products in Hydrilla verticillata: (S)-malate + NADP+ <=> pyruvate + CO2 + NADPH [Estavillo 2007]; (S)-malate + NADP+ <=> pyruvate + CO2 + NADPH (NADP-ME provides a high CO2 concentration for Rubisco fixation in the C4 leaf chloroplasts, regulation of isozyme Hvme1, overview) [Estavillo 2007]; (S)-malate + NADP+ <=> pyruvate + CO2 + NADPH (regulation of isozyme Hvme3, overview) [Estavillo 2007]
Cofactors in Hydrilla verticillata: NADP+ [Estavillo 2007]; NADPH [Estavillo 2007]
Metals and ions in Hydrilla verticillata: Mg2+ (isozyme Hvme1 requires Mg2+ or Mn2+ for activity) [Estavillo 2007]; Mg2+ (isozyme Hvme3 requires Mg2+ or Mn2+ for activity) [Estavillo 2007]; Mn2+ (isozyme Hvme1 requires Mg2+ or Mn2+ for activity) [Estavillo 2007]; Mn2+ (isozyme Hvme3 requires Mg2+ or Mn2+ for activity) [Estavillo 2007]
Activators (+) in Hydrilla verticillata: isozyme Hvme3 is not affected by light [Estavillo 2007]; the plastidic isozyme Hvme1 may perform housekeeping functions, but is upregulated as the photosynthetic decarboxylase [Estavillo 2007]
Inhibitors (-) in Hydrilla verticillata: (S)-malate (an increase to malate concentration of 10 mM decreases the specific activity of rHVME1 by almost 50%) [Estavillo 2007]; no substrate inhibition of isozyme Hvme3 at 10 mM L-malate [Estavillo 2007]
KM in Hydrilla verticillata: recombinant isozyme Hvme1, kinetics [Estavillo 2007]; recombinant isozyme Hvme3, kinetics [Estavillo 2007]; 0.6 mM for (S)-malate (recombinant isozyme Hvme1) [Estavillo 2007]
Localisation in Hydrilla verticillata: chloroplast (isozyme Hvme1 possesses a putative transit peptide) [Estavillo 2007]; cytosol (isozyme Hvme2) [Estavillo 2007]; cytosol (isozyme Hvme3) [Estavillo 2007]
Source tissue in Hydrilla verticillata: leaf [Estavillo 2007]; leaf (isozyme Hvme1 is upregulated in the C4 leaves during the light period) [Estavillo 2007]; leaf (isozyme Hvme3 is equally active in C4 and C3 leaves) [Estavillo 2007]
Subunits in Hydrilla verticillata: tetramer (4 * 64000, about, isozyme Hvme3, sequence calculation) [Estavillo 2007]; tetramer (4 * 68000, about, isozyme Hvme2, sequence calculation) [Estavillo 2007]; tetramer (4 * 72000, about, isozyme Hvme1, sequence calculation) [Estavillo 2007]
Molecular weight in Hydrilla verticillata: 64000 Da (4 * 64000, about, isozyme Hvme3, sequence calculation) [Estavillo 2007]; 68000 Da (4 * 68000, about, isozyme Hvme2, sequence calculation) [Estavillo 2007]; 72000 Da (4 * 72000, about, isozyme Hvme1, sequence calculation) [Estavillo 2007]
pH optimum in Hydrilla verticillata: 7.5 (recombinant isozyme Hvme3) [Estavillo 2007]; 7.8 (recombinant isozyme Hvme1) [Estavillo 2007]
pH range in Hydrilla verticillata: 5.5-8.5 [Estavillo 2007]
pI in Hydrilla verticillata: 5.9 (isozyme Hvme1, sequence calculation) [Estavillo 2007]; 6.5 (isozyme Hvme3, sequence calculation) [Estavillo 2007]; 8.9 (isozyme Hvme2, sequence calculation) [Estavillo 2007]
Cloning in Hydrilla verticillata: gene hvme1, DNA and amino acid sequence determintion and analysis, isozyme expression analysis, hvme1 promoter analysis, expression of His-tagged isozyme Hvme1 in Escherichia coli strain BL21(DE3) [Estavillo 2007]; gene hvme2, DNA and amino acid sequence determintion and analysis, isozyme expression analysis, hvme1 promoter analysis [Estavillo 2007]; gene hvme3, DNA and amino acid sequence determintion and analysis, isozyme expression analysis, expression of His-tagged isozyme Hvme3 in Escherichia coli strain BL21(DE3) [Estavillo 2007]
Purification in Hydrilla verticillata: recombinant His-tagged isozyme Hvme1 from Escherichia coli strain BL21(DE3) by nickel affinity chromatography, native enzyme partially by chloroplast isolation [Estavillo 2007]; recombinant His-tagged isozyme Hvme3 from Escherichia coli strain BL21(DE3) by nickel affinity chromatography [Estavillo 2007]
Substrates and products in Pigeon: (S)-malate + NADP+ <=> pyruvate + CO2 + NADPH (the singly-ionized species is the substrate, doubly-ionized malate is unreactive) [Rutter 1958]; Oxaloacetate -> Pyruvate + CO2 [Rutter 1958]; pyruvate + CO2 + NADPH <=> L-malate + NADP+ [Rutter 1958]; (S)-malate + NADP+ <=> pyruvate + CO2 + NADPH (Arg residue is involved in the binding of C-1 carboxyl group of malate) [Vernon 1983]
Cofactors in Pigeon: NADP+ (cofactor) [Rutter 1958, Vernon 1983]; NADP+ (stimulation of decarboxylation of oxaloacetate) [Rutter 1958]; NADPH (cofactor) [Rutter 1958]
Metals and ions in Pigeon: Co2+ (less effective activation than Mn2+) [Rutter 1958]; Cu2+ (weak activation) [Rutter 1958]; Mg2+ (promotes activity) [Rutter 1958]; Mn2+ (0.004 mM, 50% of the maximal activity of the malic activity. 0.2 mM, 50% of the maximal activity of oxaloacetic decarboxylase) [Rutter 1958]; Ni2+ (weak activation) [Rutter 1958]; Zn2+ (weak activation) [Rutter 1958]
Inhibitors (-) in Pigeon: adenosine 2'-phosphate [Rutter 1958]; ADP [Rutter 1958]; arsenite (weak) [Rutter 1958]; Cu2+ (3 mM, weak) [Rutter 1958]; diphenyliodonium chloride (weak) [Rutter 1958]; Hg2+ (0.0005 mM, almost complete inhibition) [Rutter 1958]; iodoacetate (weak) [Rutter 1958]; NAD+ (weak) [Rutter 1958]; o-Iodosobenzoate (strong) [Rutter 1958]; p-mercuribenzoate (strong) [Rutter 1958]; malate substrate inhibition [Reynolds 1978]; 2,3-Butanedione (pseudo-first-order loss of oxidative decarboxylase activity) [Vernon 1983]; Phenylglyoxal (pseudo-first-order loss of oxidative decarboxylase activity) [Vernon 1983]
KM in Pigeon: 0.016 mM for NADP+ (pH 7.5) [Rutter 1958]; 0.041 mM for L-malate (pH 6.5) [Rutter 1958]; 0.39 mM for L-malate (pH 7.5) [Rutter 1958]; 3.3 mM for L-malate (pH 8.5) [Rutter 1958]
Source tissue in Pigeon: liver [Rutter 1958, Nolte 1972, Reynolds 1978, Vernon 1983]
pH optimum in Pigeon: 7.2 (in presence of 0.1 mM malate) [Rutter 1958]; 8.5-9 (in presence of 0.1 M malate) [Rutter 1958]
Thermal stability in Pigeon: Mg2+ or Mn2+ increase heat stability [Rutter 1958]; malic acid decreases heat stability at pH values above 5.0 [Rutter 1958]
Stability in Pigeon: malic acid decreases heat stability at pH values above 5.0 [Rutter 1958]; Mg2+ or Mn2+ increase heat stability [Rutter 1958]
Natural substrates and products in Mucor circinelloides: (S)-malate + NADP+ <=> pyruvate + CO2 + NADPH (the enzyme is rate-limiting step for fatty acid biosynthesis in oleaginous fungi in which the extent of lipid accumulation is below the maximum possible, overview) [Zhang 2007]; (S)-malate + NADP+ -> pyruvate + CO2 + NADPH [Li 2012, Rodriguez-Frometa 2013]; (S)-malate + NADP+ <=> pyruvate + CO2 + NADPH [Li 2012, Liang 2015]
Substrates and products in Mucor circinelloides: (S)-malate + NADP+ <=> pyruvate + CO2 + NADPH [Zhang 2007]
Cofactors in Mucor circinelloides: NADP+ [Zhang 2007, Li 2012, Rodriguez-Frometa 2013, Liang 2015]; NADPH [Zhang 2007, Li 2012, Liang 2015]; NADP+ (dependent on) [Li 2012]
Metals and ions in Mucor circinelloides: a divalent metal ion is required as cofactor for the reaction [Liang 2015]
Inhibitors (-) in Mucor circinelloides: sesamol (added to the medium, inhibits best at 9 mM; a specific inhibitor of the enzyme; strong inhibition at 10 mM) [Li 2012]; 1-methylenecyclopropan-trans-2,3-dicarboxylic acid [Liang 2015]; 1-methylenecyclopropane (inhibits at 10 mM) [Liang 2015]; Glutarate (inhibits at 10 mM) [Liang 2015]; sesamol [Liang 2015]; Tartrate (inhibits at 10 mM) [Liang 2015]
Function in Mucor circinelloides: metabolism (the enzyme is involved in the fatty acid biosynthesis) [Li 2012]; evolution (the enzyme belongs to the malic superfamily and the NAD_bind_amino_acid_DH superfamily which is a member of the Rossmann fold superfamily) [Liang 2015]; malfunction (the deprivation of malic enzyme activity limited the lipid accumulation) [Liang 2015]; metabolism (the enzyme is involved in the transhydrogenase cycle, overview. In view of NADPH as the requisite reducing power in lipid production, the stability of malic enzyme is therefore crucial and malic enzyme activity is significant in the regulation of lipid accumulation) [Liang 2015]; physiological function (malic enzyme (ME) is a key enzyme regulating the lipid accumulation process in oleaginous microorganisms. It catalyzes the oxidative decarboxylation of L-malate to pyruvate and CO2 with concomitant reduction of NADP+ to NADPH, supplying the reducing power for fatty acid biosynthesis. The extent of lipid accumulation in some fungi is identified to be controlled by ME acting as the sole source of NADPH. Unique role of malic enzyme to provide NADPH for fatty acid synthesis as well as fatty acid desaturation) [Liang 2015]
Localisation in Mucor circinelloides: cytosol [Liang 2015]
Variants in Mucor circinelloides: expression of the enzyme from Mucor circinelloides as a strategy to improve lipid content inside the Rhodotorula glutinis yeast cells, overview. Heterologous expression of NADP+-dependent ME involved in fatty acid biosynthesis increases the lipid accumulation in the oleaginous yeast Rhodotorula glutinis [Li 2012]; expression of malic enzyme from Mucor circinelloides as a strategy to improve lipid content inside the cells. The 26S rDNA and 5.8S rDNA gene fragments, with PGK1 gene from Saccharomyces cerevisiae strain 2.1445, isolated from Rhodotorula glutinis strain GM4 are used for homologous integration of the malc enzyme gene into Rhodotorula glutinis chromosome under the control of the constitutively highly expressed gene phosphoglycerate kinase 1 resulting in stable expression. Improvment of the lipid content by more than twofold. There are no significant differences in fatty acid profiles between the wild-type strain and the recombinant strain of Rhodotorula glutinis [Li 2012]
pH optimum in Mucor circinelloides: 7.5 (assay at) [Zhang 2007]
Temperature optimum in Mucor circinelloides: 30 °C (assay at) [Li 2012]
Cloning in Mucor circinelloides: gene malE, DNA and amino acid sequence determination and analysis, genomic library construction, screening, and functional enzyme expression in Escherichia coli [Zhang 2007]; expressed in Rhodotorula glutinis strain GM4 [Li 2012]; functional recombinant enzyme expression in Rhodotorula glutinis strain GM4, subcloning in Escherichia coli strain DH5alpha [Li 2012]; ME gene, DNA and amino acid sequence determination and analysis, recombinant enzyme expression of the enzyme in Rhodotorula glutinis strain GM4 using the PGK1 promoter, a strong constitutive promoter of yeast PGK1 gene, co-expression with the PGK1 gene from Saccharomyces cerevisiae [Li 2012]; expressed in Mucor circinelloides strain MU290 [Rodriguez-Frometa 2013]; sequence comparisons,, recombinant expressionin Mucor circinelloides [Liang 2015]
Natural substrates and products in Mesembryanthemum cordifolium: (S)-malate + NADP+ -> pyruvate + CO2 + NADPH (no day/night regulation of the isozyme 2 in leaves via expression level but by metabolite inhibition, overview) [Ferreyra 2003]
Substrates and products in Mesembryanthemum cordifolium: (S)-malate + NADP+ -> pyruvate + CO2 + NADPH [Ferreyra 2003]
Cofactors in Mesembryanthemum cordifolium: NADP+ (specific for, no activity with NAD+) [Ferreyra 2003]
Metals and ions in Mesembryanthemum cordifolium: Mg2+ [Ferreyra 2003]
Activators (+) in Mesembryanthemum cordifolium: glutamate is a poor activator [Ferreyra 2003]; UDP-glucose (32% activation at 2 mM) [Ferreyra 2003]
Inhibitors (-) in Mesembryanthemum cordifolium: 2-Ketoglutarate (34% inhibition at 2 mM) [Ferreyra 2003]; ADP (83% inhibition at 2 mM) [Ferreyra 2003]; AMP (75% inhibition at 2 mM) [Ferreyra 2003]; ATP (83% inhibition at 2 mM) [Ferreyra 2003]; citrate (competitive, 61% inhibition at 5 mM) [Ferreyra 2003]; L-aspartate (competitive, 94% inhibition at 10 mM) [Ferreyra 2003]; glutamine is a poor inhibitor [Ferreyra 2003]; oxaloacetate (competitive, 70% inhibition at 2 mM) [Ferreyra 2003]; phosphate (35% inhibition at 5 mM) [Ferreyra 2003]; phosphoenolpyruvate (competitive, 82% inhibition at 2 mM) [Ferreyra 2003]; pyruvate (22% inhibition at 2 mM) [Ferreyra 2003]; succinate (competitive, 28% inhibition at 5 mM) [Ferreyra 2003]
KM in Mesembryanthemum cordifolium: 0.013 mM for NADP+ (pH 7.3, 30°C, isozyme 2) [Ferreyra 2003]; 1.1 mM for L-malate (pH 7.3, 30°C, isozyme 2) [Ferreyra 2003]
Specific activity in Mesembryanthemum cordifolium: 30.14 µmol/min/mg (partially purified leaf isozyme 2) [Ferreyra 2003]
Source tissue in Mesembryanthemum cordifolium: leaf (isozymes 1 and 2) [Ferreyra 2003]; root (only isozyme 1, not isozyme 2) [Ferreyra 2003]
Subunits in Mesembryanthemum cordifolium: x * 72000, isozyme 1, SDS-PAGE [Ferreyra 2003]; tetramer (4 * 72000, isozyme 2, SDS-PAGE) [Ferreyra 2003]
Molecular weight in Mesembryanthemum cordifolium: 72000 Da (4 * 72000, isozyme 2, SDS-PAGE) [Ferreyra 2003]; 72000 Da (x * 72000, isozyme 1, SDS-PAGE) [Ferreyra 2003]; 264000 Da (isozyme 2, gel filtration) [Ferreyra 2003]
pH optimum in Mesembryanthemum cordifolium: 7.3 (isozyme 2) [Ferreyra 2003]
Temperature optimum in Mesembryanthemum cordifolium: 30 °C (assay at) [Ferreyra 2003]
pI in Mesembryanthemum cordifolium: 6 (isozyme 1, isoelectric focusing) [Ferreyra 2003]; 6 (isozyme 2, isoelectric focusing) [Ferreyra 2003]
Purification in Mesembryanthemum cordifolium: isozyme 2, partially from leaves, 513fold [Ferreyra 2003]
Natural substrates and products in Methylosinus trichosporium: (S)-malate + NADP+ -> pyruvate + CO2 + NADPH + H+ (the enzyme demonstrates 4.7fold higher activity in the direction of malate decarboxylation compared with pyruvate carboxylation) [Rozova 2019]; pyruvate + CO2 + NADPH + H+ <=> (S)-malate + NADP+ [Rozova 2019]
Substrates and products in Methylosinus trichosporium: the enzyme does not use NAD+ and does not show activity of oxaloacetate decarboxylation. NaHCO3 does not serve as a CO2 donor for carboxylation of pyruvate [Rozova 2019]
Metals and ions in Methylosinus trichosporium: K+ (100% activity in the presence of K+ and Mg2+ (1 mM each), 123.3% activity in the presence of K+ plus Mn2+ (1 mM each)) [Rozova 2019]; Mg2+ (100% activity in the presence of K+ plus Mg2+ (1 mM each), 115.2% activity in the presence of K+ plus NH4+ (1 mM each)) [Rozova 2019]; Mn2+ (123.3% activity in the presence of K+ plus Mn2+ (1 mM each)) [Rozova 2019]; NH4+ (115.2% activity in the presence of K+ plus NH4+ (1 mM each)) [Rozova 2019]
Inhibitors (-) in Methylosinus trichosporium: acetyl-CoA (acetyl-CoA (0.1 mM) exerts the greatest inhibitory effect leading to a residual activity of 24%) [Rozova 2019]; ATP (ATP at 2 mM inhibits the enzyme by 50%, but the activity is completely recovered if Mg2+ concentration increases to 5 mM) [Rozova 2019]; Cd2+ (in the presence of Mn2+, Cd2+ ions almost completely inhibit the enzyme activity (5.9% residual activity)) [Rozova 2019]; diphosphate (diphosphate at 2 mM inhibits the enzyme by 50%, but the activity is completely recovered if Mg2+ concentration increases to 5 mM) [Rozova 2019]; Hydroxypyruvate (hydroxypyruvate at 1 mM inhibits the enzyme activity by 45%) [Rozova 2019]; NaCl (in the presence of 50 mM KCl, 50 mM NaCl inhibits the enzyme activity by 40%) [Rozova 2019]; Sn2+ (1 mM Sn2+ ions reduce the enzyme activity by 31%) [Rozova 2019]
IC50 in Methylosinus trichosporium: 2 mM for ATP (at pH 7.0 and 30°C) [Rozova 2019]; 2 mM for diphosphate (at pH 7.0 and 30°C) [Rozova 2019]
KM in Methylosinus trichosporium: 0.047 mM for NADPH (at pH 7.0 and 30°C) [Rozova 2019]; 0.064 mM for NADP+ (at pH 7.0 and 30°C) [Rozova 2019]; 2.7 mM for (S)-malate (at pH 7.0 and 30°C) [Rozova 2019]; 6 mM for pyruvate (at pH 7.0 and 30°C) [Rozova 2019]
kcat in Methylosinus trichosporium: 0.067 s-1 for pyruvate (at pH 7.0 and 30°C) [Rozova 2019]; 0.3 s-1 for (S)-malate (at pH 7.0 and 30°C) [Rozova 2019]
kcat/KM in Methylosinus trichosporium: 0.01 mM-1 s-1 for pyruvate (at pH 7.0 and 30°C) [Rozova 2019]; 0.117 mM-1 s-1 for (S)-malate (at pH 7.0 and 30°C) [Rozova 2019]
Subunits in Methylosinus trichosporium: homohexamer (6 * 80000, SDS-PAGE) [Rozova 2019]; homohexamer (6 * 81500, calculated from amino acid sequence) [Rozova 2019]
Molecular weight in Methylosinus trichosporium: 480000 Da (gel filtration) [Rozova 2019]
pH optimum in Methylosinus trichosporium: 7 [Rozova 2019]
pH range in Methylosinus trichosporium: 6-9 (the enzyme is active in wide ranges of pH (pH 6.0-9.0)) [Rozova 2019]
Temperature optimum in Methylosinus trichosporium: 65 °C [Rozova 2019]
Temperature range in Methylosinus trichosporium: 20-70 °C (the enzyme is active in wide ranges of temperatures (20-70°C)) [Rozova 2019]
Thermal stability in Methylosinus trichosporium: 30-60 °C (the enzyme activity is not decreased after incubating the protein for 3 h at 30-40°C, but decreased by half after heating for 1 h at 50°C, and 80% activity is lost after 5 min heating at 60°C) [Rozova 2019]
Cloning in Methylosinus trichosporium: expressed in Escherichia coli BL21(DE3) cells [Rozova 2019]
Purification in Methylosinus trichosporium: Ni-NTA agarose column chromatography [Rozova 2019]
Natural substrates and products in Leishmania major: (S)-malate + NADP+ <=> pyruvate + CO2 + NADPH + H+ [Mondal 2021, Giordana 2018]; pyruvate + CO2 + NADPH + H+ <=> (S)-malate + NADP+ [Mondal 2021, Giordana 2018]
Substrates and products in Leishmania major: no activity with NAD+ [Giordana 2018]
Cofactors in Leishmania major: NADP+ [Mondal 2021, Giordana 2018]; NADPH [Mondal 2021]
Metals and ions in Leishmania major: Mn2+ (1 mM used in assay conditions) [Mondal 2021]; Mn2+ (0.5 mM used in assay conditions, Km value of 0.0092 mM) [Giordana 2018]
Inhibitors (-) in Leishmania major: 3-(pyridin-2-yl)-6-[(5,6,7,8-tetrahydronaphthalen-2-yl)methyl][1,2,4]triazolo[3,4-b][1,3,4]thiadiazole (ATR7-010) [Mondal 2021]; ATR4-003 (3-(4-methoxyphenyl)-2-methyl-5-([(4-methylpyrimidin-2-yl)sulfanyl]methyl)pyrazolo[1,5-a]pyrimidin-7(4H)-one) and ATR6-001 ([1-amino-5-(morpholin-4-yl)-6,7,8,9-tetrahydrothieno[2,3-c]isoquinolin-2-yl](piperidin-1-yl)methanone) do not inhibitenzyme activity up to a concentration of 0.02 mM [Mondal 2021]
IC50 in Leishmania major: 0.00156 mM for 3-(pyridin-2-yl)-6-[(5,6,7,8-tetrahydronaphthalen-2-yl)methyl][1,2,4]triazolo[3,4-b][1,3,4]thiadiazole (pyruvate carboxylation, pH and temperature not specified in the publication) [Mondal 2021]; 0.00159 mM for 3-(pyridin-2-yl)-6-[(5,6,7,8-tetrahydronaphthalen-2-yl)methyl][1,2,4]triazolo[3,4-b][1,3,4]thiadiazole (malate decarboxylation, pH and temperature not specified in the publication) [Mondal 2021]
KM in Leishmania major: 0.04 mM for NADP+ (at pH 7.4 and 37°C) [Giordana 2018]; 0.44 mM for (S)-malate (at pH 7.4 and 37°C) [Giordana 2018]
kcat in Leishmania major: 113.63 s-1 for (S)-malate (at pH 7.4 and 37°C) [Giordana 2018]; 119.89 s-1 for NADP+ (at pH 7.4 and 37°C) [Giordana 2018]
kcat/KM in Leishmania major: 258 mM-1 s-1 for (S)-malate (at pH 7.4 and 37°C) [Giordana 2018]; 3000 mM-1 s-1 for NADP+ (at pH 7.4 and 37°C) [Giordana 2018]
Function in Leishmania major: physiological function (the enzyme is important for survival of Leishmania amastigotes within host macrophages) [Mondal 2021]
Expression in Leishmania major: up-regulated (the enzyme's protein level is strongly upregulated (more than 2fold) under low glucose conditions) [Mondal 2021]
Localisation in Leishmania major: mitochondrion [Mondal 2021]
Source tissue in Leishmania major: amastigote [Mondal 2021]
Subunits in Leishmania major: x * 63400, SDS-PAGE [Mondal 2021]; x * 65000, SDS-PAGE [Giordana 2018]
pH range in Leishmania major: 7-8 (the enzyme exhibits the highest catalytic performance at a relatively narrow pH range (7.0-8.0)) [Giordana 2018]
pI in Leishmania major: 8.5 (calculated from amino acid sequence) [Giordana 2018]
Cloning in Leishmania major: expressed in Escherichia coli BL21(DE3) cells [Mondal 2021]; expressed in Escherichia coli Rosetta (DE3) pLysS cells [Giordana 2018]
Purification in Leishmania major: Ni-NTA resin column chromatography [Mondal 2021]; Ni-NTA column chromatography and Sephaycryl S200 gel filtration [Giordana 2018]
Substrates and products in Columba livia: (S)-malate + NADP+ -> pyruvate + CO2 + NADPH [Chang 2006]
Cofactors in Columba livia: NADP+ [Chang 2006]
Metals and ions in Columba livia: Mg2+ (activates, KM: 0.16 mM for wild-type enzyme) [Chang 2006]; Mn2+ (activates, KM: 0.00378 mM for wild-type enzyme) [Chang 2006]
KM in Columba livia: 0.00179 mM for NADP+ (pH 7.4, 25°C, mutant enzyme D235A) [Chang 2006]; 0.0018 mM for NADP+ (pH 7.4, 25°C, mutant enzyme E234A) [Chang 2006]; 0.00207 mM for NADP+ (pH 7.4, 25°C, Mn2+-activated, wild-type enzyme) [Chang 2006]; 0.00283 mM for NADP+ (pH 7.4, 25°C, mutant enzyme D257A) [Chang 2006]; 0.00296 mM for NADP+ (pH 7.4, 25°C, mutant enzyme D258A) [Chang 2006]; 0.05 mM for (S)-malate (pH 7.4, 25°C, mutant enzyme D258A) [Chang 2006]; 0.08 mM for (S)-malate (pH 7.4, 25°C, Mn2+-activated, wild-type enzyme) [Chang 2006]; 0.1 mM for (S)-malate (pH 7.4, 25°C, mutant enzyme D235A) [Chang 2006]; 0.1 mM for (S)-malate (pH 7.4, 25°C, mutant enzyme D257A) [Chang 2006]; 0.27 mM for (S)-malate (pH 7.4, 25°C, Mg2+-activated, wild-type enzyme) [Chang 2006]; 13.33 mM for (S)-malate (pH 7.4, 25°C, mutant enzyme E234A) [Chang 2006]
kcat in Columba livia: 0.004 s-1 for (S)-malate (pH 7.4, 25°C, mutant enzyme D235A) [Chang 2006]; 0.005 s-1 for (S)-malate (pH 7.4, 25°C, mutant enzyme E234A) [Chang 2006]; 0.006 s-1 for (S)-malate (pH 7.4, 25°C, mutant enzyme D258A) [Chang 2006]; 0.3 s-1 for (S)-malate (pH 7.4, 25°C, Mg2+-activated, wild-type enzyme) [Chang 2006]; 1.1 s-1 for (S)-malate (pH 7.4, 25°C, mutant enzyme D257A) [Chang 2006]; 15 s-1 for (S)-malate (pH 7.4, 25°C, Mn2+-activated, wild-type enzyme) [Chang 2006]; 31.34 s-1 for (S)-malate (pH 7.4, 25°C, Mn2+-activated, wild-type enzyme) [Chang 2006]; 34.83 s-1 for (S)-malate (pH 7.4, 25°C, Mg2+-activated, wild-type enzyme) [Chang 2006]; 46.44 s-1 for (S)-malate (pH 7.4, 25°C, mutant enzyme E234A) [Chang 2006]
Variants in Columba livia: D235A (turnover number is 783.5fold lower than wild-type value) [Chang 2006]; D257A (turnover number is 28.5fold lower than wild-type value) [Chang 2006]; D258A (turnover number is 522fold lower than wild-type value) [Chang 2006]; E234A (turnover number is 1.3fold higher than wild-type value) [Chang 2006]
Cloning in Columba livia: mutant enzymes expressed in Escherichia coli [Chang 2006]
Purification in Columba livia: recombinant mutant enzymes [Chang 2006]
Natural substrates and products in Azospirillum brasilense: (S)-malate + NADP+ <=> pyruvate + CO2 + NADPH + H+ (the enzyme probably operates in the direction of pyruvate and NADPH production under physiological conditions) [Huergo 2020]
Substrates and products in Azospirillum brasilense: (S)-malate + NADP+ <=> pyruvate + CO2 + NADPH + H+ [Huergo 2020]; pyruvate + CO2 + NADPH + H+ <=> (S)-malate + NADP+ (the reverse reaction is very slow) [Huergo 2020]
Cofactors in Azospirillum brasilense: NADP+ (the enzyme preferentially uses NADP+ as co-factor) [Huergo 2020]; NADPH [Huergo 2020]
Metals and ions in Azospirillum brasilense: K+ (the enzyme is more active in buffer containing 100 mM K+ in comparison to 100 mM Na+) [Huergo 2020]; Mg2+ (activates) [Huergo 2020]; Mn2+ (activates, 5 mM used in assay conditions) [Huergo 2020]
Inhibitors (-) in Azospirillum brasilense: 2-oxoglutarate (slight inhibition at 2 mM) [Huergo 2020]; acetyl phosphate (slight inhibition at 2 mM) [Huergo 2020]; acetyl-CoA (enzyme inhibition by acetyl-CoA is relieved by increasing CoASH concentrations) [Huergo 2020]; ADP (slight inhibition at 2 mM) [Huergo 2020]; ATP (slight inhibition at 2 mM) [Huergo 2020]; cAMP (slight inhibition at 1 mM) [Huergo 2020]; CoA (slight inhibition at 1 mM) [Huergo 2020]; glutamine (slight inhibition at 5 mM) [Huergo 2020]; phosphoenolpyruvate (slight inhibition at 1 mM) [Huergo 2020]
Ki in Azospirillum brasilense: 0.139 mM for acetyl-CoA (at pH 8.0 and 30°C) [Huergo 2020]
KM in Azospirillum brasilense: 0.157 mM for NADP+ (at pH 8.0 and 30°C) [Huergo 2020]; 2.9 mM for (S)-malate (in the presence of 1 mM NADP+, at pH 8.0 and 30°C) [Huergo 2020]
kcat in Azospirillum brasilense: 3 s-1 for pyruvate (at pH 8.0 and 30°C) [Huergo 2020]; 327 s-1 for (S)-malate (at pH 8.0 and 30°C) [Huergo 2020]
Subunits in Azospirillum brasilense: homooctamer (8 * 83000, SDS-PAGE) [Huergo 2020]
Molecular weight in Azospirillum brasilense: 710000 Da (gel filtration) [Huergo 2020]
Cloning in Azospirillum brasilense: expressed in Escherichia coli BL21(lambdaDE3) cells [Huergo 2020]
Purification in Azospirillum brasilense: heparin column chromatography [Huergo 2020]; His-tagged enzyme is purified by HiTrap chelating Ni2+ column chromatography, untagged enzyme is partially purified by DEAE column chromatography [Huergo 2020]
Natural substrates and products in Solanum lycopersicum: the specific activity falls rapidly as the fruit ripens [Goodenough 1985]; (S)-malate + NADP+ <=> pyruvate + CO2 + NADPH + H+ [Wang 2021]
Substrates and products in Solanum lycopersicum: (S)-malate + NADP+ <=> pyruvate + CO2 + NADPH [Goodenough 1985]
Cofactors in Solanum lycopersicum: NADP+ (cofactor) [Drincovich 2001]
Metals and ions in Solanum lycopersicum: Mg2+ [Drincovich 2001]; Mg2+ (absolute requirement for a divalent cation, Mn2+ or Mg2+) [Goodenough 1985]; Mg2+ (Km: 0.315 mM) [Goodenough 1985]; Mn2+ (Km: 0.210 mM) [Goodenough 1985]; Mn2+ (absolute requirement for a divalent cation, Mn2+ or Mg2+) [Goodenough 1985]
Activators (+) in Solanum lycopersicum: fumarate (slight activation at low concentration) [Goodenough 1985]; succinate (slight activation up to 10 mM) [Goodenough 1985]
Inhibitors (-) in Solanum lycopersicum: 2-oxoglutarate (strong) [Goodenough 1985]; fumarate (at high concentration) [Goodenough 1985]; oxaloacetate (strong) [Goodenough 1985]; pyruvate (non-competitive inhibition) [Goodenough 1985]; succinate (slight inhibition at high concentrations) [Goodenough 1985]
KM in Solanum lycopersicum: 0.038 mM for NADP+ [Goodenough 1985]; 0.53 mM for (S)-malate [Goodenough 1985]
Expression in Solanum lycopersicum: up-regulated (inoculation of arbuscular mycorrhizal fungi in continuous cropping substrates increases the root and NADP-malic enzyme activity of tomato seedlings) [Wang 2021]
Localisation in Solanum lycopersicum: cytosol [Drincovich 2001, Goodenough 1985]; cytoplasm [Wang 2021]
Source tissue in Solanum lycopersicum: fruit [Goodenough 1985]; root [Wang 2021]; seedling [Wang 2021]
Subunits in Solanum lycopersicum: tetramer (4 * 64000-65000, SDS-PAGE) [Goodenough 1985]
Molecular weight in Solanum lycopersicum: 260000-265000 Da (gel filtration) [Goodenough 1985]

Enzyme: EC 1.1.1.40: malate dehydrogenase (oxaloacetate-decarboxylating) (NADP+).
Protein in Hydrilla verticillata: hvme1 (Q27IE1), Q6PMI1, Q6PMI2 (hvme1 (Q27IE1): isozyme Hvme1; gene hvme1; Q6PMI1: isozyme Hvme3; gene hvme3; Q6PMI2: isozyme Hvme2; gene hvme2) [Estavillo 2007]
Names used in Hydrilla verticillata: NADP+-dependent malic enzyme [Estavillo 2007]; NADP-ME [Estavillo 2007]
Protein in Pigeon: studied in [Rutter 1958, Nolte 1972, Reynolds 1978, Vernon 1983]
Protein in Mucor circinelloides: mce2 (A6XP72) (a commercially useful oil-producing fungus, strain CBS 108.16, gene malE) [Zhang 2007]; mce2 (A6XP72) [Li 2012]; studied in [Rodriguez-Frometa 2013]; mce2 (A6XP72) (at least six isoforms (I to VI) in strain CBS 108.16) [Liang 2015]
Names used in Mucor circinelloides: malic enzyme [Zhang 2007, Li 2012, Liang 2015]; MalA [Rodriguez-Frometa 2013]; NADP-ME [Liang 2015]
Protein in Mesembryanthemum cordifolium: constitutive CAM plant, 2 isozymes [Ferreyra 2003]
Names used in Mesembryanthemum cordifolium: NADP-dependent malic enzyme [Ferreyra 2003]; NADP-ME [Ferreyra 2003]
Protein in Methylosinus trichosporium: studied in [Rozova 2019]
Names used in Methylosinus trichosporium: NADP+-ME [Rozova 2019]
Protein in Leishmania major: studied in [Mondal 2021, Giordana 2018]
Names used in Leishmania major: mitochondrial malic enzyme [Mondal 2021]; m-NADP-ME [Giordana 2018]; ME-70 [Giordana 2018]; NADP+-dependent ME [Giordana 2018]
Protein in Columba livia: studied in [Chang 2006]
Protein in Azospirillum brasilense: studied in [Huergo 2020]
Names used in Azospirillum brasilense: MaeB1 [Huergo 2020]; NADP-dependent malic enzyme [Huergo 2020]; TME [Huergo 2020]
Protein in Solanum lycopersicum: studied in [Drincovich 2001, Goodenough 1985]; cultivar hezuo 903 [Wang 2021]
Names used in Solanum lycopersicum: NADP-malic enzyme [Wang 2021]; NADP-ME [Wang 2021]

References:
[Rutter 1958] Rutter, W.J.; Lardy, H.A. Purification and properties of pigeon liver malic enzyme (1958), J. Biol. Chem., 233, 374-382.
[Nolte 1972] Nolte, J.; Brdiczka, D.; Pette, D. Intracellular distribution of phosphoenolpyruvate carboxylase and (NADP) malate dehydrogenase in different muscle types (1972), Biochim. Biophys. Acta, 284, 497-507.
[Reynolds 1978] Reynolds, C.H.; Hsu, R.Y.; Matthews, B.; Pry, T.A.; Dalziel, K. Transient kinetic studies of malic enzyme. A conformational change associated with substrate inhibition by malate (1978), Arch. Biochem. Biophys., 189, 309-316.
[Drincovich 2001] Drincovich, M.F.; Casati, P.; Andreo, C.S. NADP-malic enzyme from plants: a ubiquitous enzyme involved in different metabolic pathways (2001), FEBS Lett., 490, 1-6.
[Vernon 1983] Vernon, C.M.; Hsu, R.Y. Pigeon liver malic enzyme: involvement of an arginyl residue at the binding site for malate and its analogs (1983), Arch. Biochem. Biophys., 225, 296-305.
[Goodenough 1985] Goodenough, P.W.; Prosser, I.M.; Young, K. NADP-linked malic enzyme and malate metabolism in ageing tomato fruit (1985), Phytochemistry, 24, 1157-1162.
[Ferreyra 2003] Ferreyra, M.L.F.; Andreo, C.S.; Podesta, F.E. Purification and physical and kinetic characterization of a photosynthetic NADP-dependent malic enzyme from the CAM plant Aptenia cordifolia (2003), Plant Sci., 164, 95-102.
[Chang 2006] Chang, S.C.; Lin, K.Y.; Chen, Y.J.; Lai, C.H.; Chang, G.G.; Chou, W.Y. Critical roles of conserved carboxylic acid residues in pigeon cytosolic NADP+-dependent malic enzyme (2006), FEBS J., 273, 4072-4081.
[Zhang 2007] Zhang, Y.; Adams, I.P.; Ratledge, C. Malic enzyme: the controlling activity for lipid production? Overexpression of malic enzyme in Mucor circinelloides leads to a 2.5-fold increase in lipid accumulation (2007), Microbiology, 153, 2013-2025.
[Estavillo 2007] Estavillo, G.M.; Rao, S.K.; Reiskind, J.B.; Bowes, G. Characterization of the NADP malic enzyme gene family in the facultative, single-cell C4 monocot Hydrilla verticillata (2007), Photosynth. Res., 94, 43-57.
[Li 2012] Li, Z.; Sun, H.; Mo, X.; Li, X.; Xu, B.; Tian, P. Overexpression of malic enzyme (ME) of Mucor circinelloides improved lipid accumulation in engineered Rhodotorula glutinis (2012), Appl. Microbiol. Biotechnol., 97, 4927-4936.
[Rodriguez-Frometa 2013] Rodriguez-Frometa, R.; Gutierrez, A.; Torres-Martinez, S.; Garre, V. Malic enzyme activity is not the only bottleneck for lipid accumulation in the oleaginous fungus Mucor circinelloides (2013), Appl. Microbiol. Biotechnol., 97, 3063-3072.
[Liang 2015] Liang, Y.; Jiang, J. Characterization of malic enzyme and the regulation of its activity and metabolic engineering on lipid production (2015), RSC Adv., 5, 45558-45570.
[Rozova 2019] Rozova, O.N.; Khmelenina, V.N.; Mustakhimov, I.I.; But, S.Y.; Trotsenko, Y.A. Properties of malic enzyme from the aerobic methanotroph Methylosinus trichosporium (2019), Biochemistry (Moscow), 84, 390-397 .
[Huergo 2020] Huergo, L.F.; Araujo, G.A.T.; Santos, A.S.R.; Gerhardt, E.C.M.; Pedrosa, F.O.; Souza, E.M.; Forchhammer, K. The NADP-dependent malic enzyme MaeB is a central metabolic hub controlled by the acetyl-CoA to CoASH ratio (2020), Biochim. Biophys.Acta, 1868, 140462 .
[Wang 2021] Wang, Y.; Zhang, W.; Liu, W.; Ahammed, G.; Wen, W.; Guo, S.; Shu, S.; Sun, J. Auxin is involved in arbuscular mycorrhizal fungi-promoted tomato growth and NADP-malic enzymes expression in continuous cropping substrates (2021), BMC Plant Biol., 21, 48 .
[Mondal 2021] Mondal, D.K.; Pal, D.S.; Abbasi, M.; Datta, R. Functional partnership between carbonic anhydrase and malic enzyme in promoting gluconeogenesis in Leishmania major (2021), FEBS J., 288, 4129-4152 .
[Giordana 2018] Giordana, L.; Sosa, M.; Leroux, A.; Mendoza, E.; Petray, P.; Nowicki, C. Molecular and functional characterization of two malic enzymes from Leishmania parasites (2018), Mol. Biochem. Parasitol., 219, 67-76 .